Drug: Binfloxacin (USAN/INN)
KEGG drug D03118

Properties
  Formula: C19H22FN3O3
  Exact mass: 359.1645
  Mol weight: 359.39

Efficacy
  Antibacterial (veterinary)

Class
  Antibacterial
  DG01550  Quinolone
  DG01549  Fluoroquinolone

Classification
  Drug groups > Antibacterial > DG01550  Quinolone > DG01549  Fluoroquinolone
  Antimicrobials > Antibacterials > Nucleic acid synthesis inhibitor > Fluoroquinolone

Comment
  Fluoroquinolones

Cross-references
  CAS: 108437-28-1
  PubChem: 17397273
  LigandBox: D03118
  NIKKAJI: J456.697A
